ZDB-PUB-170514-3 cpn1 and vascular development
Organism: Danio rerio
Type: Gene Ontology causal activity model

Steps, upstream to downstream:
1. activity of cpn1 [mutant phenotype: PMID 28500283]
   is causally upstream of or within step 2 (blood vessel development) [mutant phenotype: PMID 28500283]
2. blood vessel development
   results in development of: caudal vein plexus [PMID 28500283]
3. activity of cpn1 [mutant phenotype: PMID 28500283]
   is causally upstream of or within step 4 (sprouting angiogenesis) [mutant phenotype: PMID 28500283]
4. sprouting angiogenesis
   occurs in: intersegmental vessel [PMID 28500283]
   part of: blood vessel development (results in development of intersegmental vessel) [PMID 28500283]

Gene products: cpn1